Pathway figure: P2X7 activation induces cell death via different molecular pathways depending on the cell type
Paper: Pleiotropic Roles of P2X7 in the Central Nervous System. Jean M. Kanellopoulos, et al. Front Cell Neurosci. 2019;13:401. PMC6738027, F1

Caption: P2X7 activation induces cell death via different molecular pathways depending on the cell type. In mouse thymocytes, P2X7 stimulation induces P2X7-dependent pore formation and a calcium-independent cell lysis via the successive activation of a SRC family tyrosine kinase, a phosphatidylinositol 3-kinase, the mitogen-activated protein (MAP) kinase (ERK/2) module, and the proteasome (). In embryonic mouse NPCs, activation of P2X7 does not lead to pore formation but induces mitochondrial membrane depolarization leading to calcium-independent lysis of the cell (). High concentration of ATP induces P2X7-dependent pore formation in mouse adult NPCs and activation of caspase 3 leading to cell death (). P2X7 stimulation induces apoptosis in embryonic rat cortical neurons via activation of the signaling pathways JNK1, ERK and caspases 8/9/3 (). In newborn mouse microglia, P2X7 stimulation induces dephosphorylation of AKT, ERK1/2 and cell death (). PI: Pharmacological inhibitors were used to specifically inhibit P2X7 or each down-stream enzyme of the pathway. Each of them were able to block P2X7-dependent cell death. KO: Cells from P2X7ko mice were used to analyze P2X7-dependent cell death pathway compared to cells from WT mice.
